CLDN2: pathway-derived functional interactions
Reactome functional interaction network. Organism: Homo sapiens.

CLDN2 is acted on by [expression control] LEF1.